phosphinothricin tripeptide biosynthesis

Source: MetaCyc pathway diagram

Identifier: PWY-6322

Processes:
1. phosphoenolpyruvate + H+ <=> 3-phosphonopyruvate
   catalysed by: phosphoenolpyruvate mutase (needs or is activated by Mg2+) (inhibited by hydrogencarbonate, oxalate, nitrate, sulfite); phosphoenolpyruvate mutase; Ppm; RhiH; FrbD; Fom1; DhpE
2. H+ + 3-phosphonopyruvate => CO2 + phosphonoacetaldehyde
   catalysed by: Ppd; 3-phosphonopyruvate decarboxylase (RhiF, RhiE); DhpF; Fom2; phosphonopyruvate decarboxylase
3. NADH + H+ + phosphonoacetaldehyde => NAD+ + 2-hydroxyethylphosphonate
   catalysed by: PhpC; FomC; DhpG
4. O2 + 2-hydroxyethylphosphonate => H+ + hydroxymethylphosphonate + formate
   catalysed by: PhpD
5. hydroxymethylphosphonate + NADP+ => phosphonoformaldehyde + NADPH + 2 H+
   catalysed by: PhpE
6. NADP+ + phosphonoformaldehyde + H2O => phosphonoformate + H+ + NADPH
   catalysed by: PhpJ
7. CTP + phosphonoformate => diphosphate + CMP-5'-phosphonoformate
   catalysed by: PhpF
8. 3-phospho-D-glycerate + H2O + CMP-5'-phosphonoformate => H+ + phosphate + 2-phosphono-formylglycerate + CMP
   catalysed by: PhpG
9. 2-phosphono-formylglycerate => H2O + 1-carboxyvinyl carboxyphosphonate
   catalysed by: PhpH
10. 1-carboxyvinyl carboxyphosphonate => carboxyphosphinopyruvate
   catalysed by: BcpA (needs or is activated by Mn2+, Mg2+); PhpI
11. carboxyphosphinopyruvate + H+ => 3-(hydroxyphosphinoyl)pyruvate + CO2
   catalysed by: BcpA; PhpI
12. acetyl-CoA + H2O + 3-(hydroxyphosphinoyl)pyruvate => coenzyme A + H+ + 2-(phosphonoylmethyl)malate
   catalysed by: PmmS (needs or is activated by Mg2+, Mn2+, Co2+) (inhibited by EDTA, p-chloromercuribenzoate, iodoacetamide); Pms
13. 2-(phosphonoylmethyl)malate => 3-(hydroxyphosphonoylmethyl)malate
   catalysed by: Pmi
14. N-acetyldemethylphosphinothricinyl-L-alanyl-L-alanyl-[PhsC non-ribosomal peptide synthase] + H2O => H+ + a PhsC non-ribosomal peptide synthase + N-acetyldemethylphosphinothricin tripeptide
   catalysed by: PhpM
15. 2 SAM + A(H2) + N-acetyldemethylphosphinothricin tripeptide => A + SAH + met + 5'-deoxyadenosine + N-acetylphosphinothricin tripeptide + 2 H+
   catalysed by: BcpD
16. 3-(hydroxyphosphonoylmethyl)malate + H+ + A => CO2 + deamino α-keto demethylphosphinothricin + A(H2)
17. deamino α-keto demethylphosphinothricin + an aminated amino group donor => demethyl-L-phosphinothricin + a deaminated amino group donor
18. acetyl-CoA + demethyl-L-phosphinothricin => H+ + N-acetyldemethyl-L-phosphinothricin + coenzyme A
   catalysed by: Pat
19. ATP + H+ + N-acetyldemethyl-L-phosphinothricin => diphosphate + N-acetyldemethylphosphinothricin adenylate
   catalysed by: PhsA
20. N-acetyldemethylphosphinothricin adenylate + a PhsA non-ribosomal peptide synthase => AMP + N-acetyldemethylphosphinothricinyl-[PhsA non-ribosomal peptide synthase] + H+
   catalysed by: PhsA
21. N-acetyldemethylphosphinothricinyl-[PhsA non-ribosomal peptide synthase] + L-alanyl-[PhsB non-ribosomal peptide synthase] => a PhsA non-ribosomal peptide synthase + N-acetyldemethylphosphinothricinyl-L-alanyl-[PhsB non-ribosomal peptide synthase] + H+
   catalysed by: PhpL
22. ATP + N-acetyldemethylphosphinothricinyl-L-alanyl-[PhsB non-ribosomal peptide synthase] + ala + a PhsC non-ribosomal peptide synthase => AMP + diphosphate + H+ + a PhsB non-ribosomal peptide synthase + N-acetyldemethylphosphinothricinyl-L-alanyl-L-alanyl-[PhsC non-ribosomal peptide synthase]
   catalysed by: PhsC
23. H+ + ATP + ala => diphosphate + (L-alanyl)adenylate
   catalysed by: PhsB
24. (L-alanyl)adenylate + a PhsB non-ribosomal peptide synthase => AMP + L-alanyl-[PhsB non-ribosomal peptide synthase] + H+
   catalysed by: PhsB
25. H2O + N-acetylphosphinothricin tripeptide => bialaphos + acetate
   catalysed by: Bah
